SynGO synapse annotation of Rpl36
GO-CAM causal activity model. Organism: Mus musculus.
Rationale: 18/5/2018 Pim rule: NAS_CPLX_1 rationale: Ribosomes are present in the axonal compartment (Fig.1, RL22 used as marker protein using the RiboTag mouse line; electron and fluorescence microscopy) and protein translation is shown to occur in this compartment (PMID:27321671). RL36 is a generally accepted constituent of the ribosome. No functions of RL36 are known independent from the ribosomal complex. Inference to term "ribosome (GO:0005840)" part_of "presynapse (GO:0098793)" is trivial. C_ref CC: SynGO ID #1681 ("presynaptic ribosome") P_inf CC: SynGO ID #630 P_inf CC additional: - Bayes et al.(2012), PMID:23071613, TableS1, prep:psd - Distler et al.(2014), PMID:25211037, Table S1, prep:synapse Complex membership: RL36 protein is a fixed member of the 60S ribosomal subunit complex. - Shown in crystal structure (PMID:28138070, see Fig.1, name: el36) - GO annotations to "structural constituent of ribosome (GO:0003735)" (ISO and IEA). Experimental description: Briefly adult mouse brains (2-16 months, 20 animals, 10 g wet weight) were homogenized ... p. 915

Annotated activities:
1. activity of Rpl36 [author statement without traceable support: PMID 16452087]
   occurs in: ribosome (part of presynapse) [PMID 16452087]

Gene products: Rpl36